sucrose degradation VII (sucrose 3-dehydrogenase) (MetaCyc pathway; reactions matched in BKMS-react)

1. ATP + D-fructose = ADP + D-fructose 6-phosphate
   enzyme: ribokinase (EC 2.7.1.15) [Homo sapiens RBKS; Mus musculus Rbks; Saccharomyces cerevisiae S288C RBK1; Escherichia coli K-12 rbsK; Arabidopsis thaliana RBSK; Bacillus subtilis subsp. subtilis str. 168 ccrZ, rbsK]; glucokinase (EC 2.7.1.2) [Saccharomyces cerevisiae S288C EMI2, GLK1; Escherichia coli K-12 glk; Bacillus subtilis subsp. subtilis str. 168 glcK]; fructokinase (EC 2.7.1.4) [Escherichia coli K-12 mak; Arabidopsis thaliana At2g31390, At1g06030, At1g06020, At3g59480, At4g10260, At1g66430, At5g51830, At1g50390; Bacillus subtilis subsp. subtilis str. 168 gmuE]; hexokinase (EC 2.7.1.1) [Homo sapiens HKDC1, HK1, HK2, HK3, GCK; Mus musculus Hkdc1, Hk1, Hk2, Hk3, Gck; Saccharomyces cerevisiae S288C HXK1, HXK2; Arabidopsis thaliana HXK1, HXK2, HXK3, At3g20040, At1g47840, At4g37840]
   note: natural substrates
   ids: KEGG R00760,R00867,R03920; MetaCyc FRUCTOKINASE-RXN; SABIO-RK 1116,8091; BRENDA BR47777
2. sucrose + oxidized c-type cytochrome = 3'-dehydrosucrose + reduced c-type cytochrome + H+
   enzyme: glucoside 3-dehydrogenase (cytochrome c) (EC 1.1.2.11)
   note: natural substrates, generic, protein
   ids: MetaCyc GLUCOSIDE-3-DEHYDROGENASE-RXN
3. D-glucopyranose + NADP+ = 3-dehydro-D-glucopyranose + NADPH + H+
   enzyme:  (EC 1.1.1)
   note: natural substrates
   ids: MetaCyc KETOGLUCOSE-REDUCTASE-RXN
4. 3'-dehydrosucrose + H2O = 3-dehydro-D-glucopyranose + D-fructofuranose
   enzyme:  (EC 3.2.1.bc)
   note: natural substrates
   ids: MetaCyc 3-KETOGLUCOSIDASE-RXN
Gene names in square brackets are Swiss-Prot proteins with that EC number.